# POU2F1 (POU class 2 homeobox 1)

Organism: Homo sapiens
Source: OmniPath curated transcription factor targets

Targets, with the resources that list them (48):
- HBG1 (hemoglobin subunit gamma 1): CollecTRI, DoRothEA, DoRothEA-A, ExTRI, GEREDB, HTRI, HTRIdb, NTNU.Curated, TRRUST; PMID 10721715, 19327156, 2007132, 2336386, 2474800
- MS4A2 (membrane spanning 4-domains A2): CollecTRI, DoRothEA, DoRothEA-A, HTRI, HTRIdb, RegNetwork, TRED; PMID 12697656
- HPGDS (hematopoietic prostaglandin D synthase): CollecTRI, DoRothEA, DoRothEA-A, ExTRI, HTRI, HTRIdb, NTNU.Curated, RegNetwork, TRED, TRRUST; PMID 10998423
- VWF (von Willebrand factor): CollecTRI, DoRothEA, DoRothEA-A, HTRI, HTRIdb, RegNetwork, TRED, TRRUST; PMID 7507210, 9694713
- SNAI2 (snail family transcriptional repressor 2): CollecTRI, DoRothEA, SIGNOR, TRRUST; PMID 23836662
- IL2RA (interleukin 2 receptor subunit alpha): CollecTRI, DoRothEA, TRRUST; PMID 9135552
- ID1 (inhibitor of DNA binding 1): CollecTRI, DoRothEA, GEREDB, TRRUST; PMID 19212692
- TWIST1 (twist family bHLH transcription factor 1): CollecTRI, DoRothEA, SIGNOR, TRRUST; PMID 23836662
- IL2 (interleukin 2): CollecTRI, CytReg, DoRothEA, DoRothEA-A, ExTRI, NTNU.Curated, PAZAR, RegNetwork, TRED, TRRUST; PMID 11781715, 16498406, 1701825, 1707162, 17548609, 21051540, 2204815, 2848811 and 7 more
- RPTOR (regulatory associated protein of MTOR complex 1): CollecTRI, DoRothEA, DoRothEA-A, ExTRI, HTRI, HTRIdb, NTNU.Curated, TRRUST; PMID 21060808
- GATA1 (GATA binding protein 1): CollecTRI, DoRothEA, TRRUST; PMID 7499351
- RRM2B (ribonucleotide reductase regulatory TP53 inducible subunit M2B): CollecTRI, DoRothEA, RegNetwork, TRED, TRRUST; PMID 11978967
- MYH10 (myosin heavy chain 10): CollecTRI, SIGNOR; PMID 15728583
- IL4 (interleukin 4): CollecTRI, CytReg, DoRothEA, ExTRI, GEREDB, NTNU.Curated, RegNetwork, SIGNOR, TRED, TRRUST; PMID 11781715, 19804407, 26840450, 7989759
- SNAPC1 (small nuclear RNA activating complex polypeptide 1): CollecTRI, DoRothEA, RegNetwork, TRED, TRRUST; PMID 9644240
- POU2AF1 (POU class 2 homeobox associating factor 1): CollecTRI, DoRothEA, RegNetwork, TRED, TRRUST; PMID 11847120
- UGT2B7 (UDP glucuronosyltransferase family 2 member B7): CollecTRI, DoRothEA, DoRothEA-A, ExTRI, HTRI, HTRIdb, NTNU.Curated, RegNetwork, TFactS, TRED, TRRUST; PMID 10779377
- SDC4 (syndecan 4): CollecTRI, DoRothEA, GEREDB, TRRUST; PMID 19212692
- TFAP2A (transcription factor AP-2 alpha): CollecTRI, DoRothEA, DoRothEA-A, NFIRegulomeDB, PAZAR, RegNetwork, TRED; PMID 8692702
- MAD2L1 (mitotic arrest deficient 2 like 1): CollecTRI, DoRothEA, TRRUST; PMID 15563594
- NOS2 (nitric oxide synthase 2): CollecTRI, DoRothEA, ExTRI, GEREDB, HTRI, HTRIdb, NTNU.Curated; PMID 11134960, 14630716, 19467240, 22349263, 24459328
- HCRTR2 (hypocretin receptor 2): CollecTRI, DoRothEA, HTRI, HTRIdb, Pavlidis2021; PMID 20156195
- ST6GAL1 (ST6 beta-galactoside alpha-2,6-sialyltransferase 1): CollecTRI, DoRothEA, RegNetwork, TRED, TRRUST; PMID 10814704
- H2BC21 (H2B clustered histone 21): DoRothEA, FANTOM4, JASPAR, RegNetwork, TRED, TRRUST; PMID 10064132, 2007132
- GCM1 (GCM transcription factor 1): CollecTRI, DoRothEA, RegNetwork, TRED, TRRUST; PMID 11071865
- AR (androgen receptor): CollecTRI, DoRothEA, TRRUST; PMID 21387309
- BDKRB1 (bradykinin receptor B1): CollecTRI, DoRothEA, RegNetwork, TRED, TRRUST; PMID 10842322
- MYH1 (myosin heavy chain 1): CollecTRI, SIGNOR; PMID 15728583
- TXNRD1 (thioredoxin reductase 1): CollecTRI, DoRothEA, RegNetwork, TRED, TRRUST; PMID 11375392
- VCAM1 (vascular cell adhesion molecule 1): CollecTRI, DoRothEA, DoRothEA-A, ExTRI, GEREDB, HTRI, HTRIdb, NTNU.Curated, RegNetwork, TRED, TRRUST; PMID 12144930, 17192276, 9694713
- GFI1B (growth factor independent 1B transcriptional repressor): CollecTRI, DoRothEA, ExTRI, NTNU.Curated, SIGNOR, TRRUST; PMID 19965638
- TK1 (thymidine kinase 1): CollecTRI, DoRothEA, TRRUST; PMID 15831936
- SPP1 (secreted phosphoprotein 1): CollecTRI, DoRothEA, ExTRI, GEREDB, NTNU.Curated, RegNetwork, TRED, TRRUST; PMID 11126367, 12650610
- CDKN2A (cyclin dependent kinase inhibitor 2A): CollecTRI, DoRothEA, HTRI, HTRIdb; PMID 19340300
- HLA-DRA (major histocompatibility complex, class II, DR alpha): CollecTRI, DoRothEA, DoRothEA-A, ExTRI, HTRI, HTRIdb, NTNU.Curated, RegNetwork, TRED; PMID 10437913, 11533238, 15105429, 16827100, 19280058
- PLAU (plasminogen activator, urokinase): CollecTRI, DoRothEA, RegNetwork, TRED, TRRUST; PMID 10951201
- CAPN6 (calpain 6): CollecTRI, DoRothEA, ExTRI, NTNU.Curated, TRRUST; PMID 21255642
- LGALS4 (galectin 4): CollecTRI, DoRothEA, TRRUST; PMID 12391146
- MYH2 (myosin heavy chain 2): CollecTRI, SIGNOR; PMID 15728583
- CDX2 (caudal type homeobox 2): CollecTRI, DoRothEA, DoRothEA-A, ExTRI, HTRI, HTRIdb, NTNU.Curated, TRRUST; PMID 11278400, 16278805, 20637099, 20876643, 21051540
- LCT (lactase): CollecTRI, DoRothEA, DoRothEA-A, GEREDB, HTRI, HTRIdb, TRRUST; PMID 16301215, 20960210
- GNRH1 (gonadotropin releasing hormone 1): CollecTRI, DoRothEA, GEREDB, JASPAR, RegNetwork, TRED, TRRUST; PMID 15138251, 15319450
- GADD45A (growth arrest and DNA damage inducible alpha): CollecTRI, DoRothEA, ExTRI, NTNU.Curated, RegNetwork, TRED, TRRUST; PMID 11221850, 11420680, 11525640, 14586402, 17700520, 23580612
- CXCR5 (C-X-C motif chemokine receptor 5): CollecTRI, DoRothEA, DoRothEA-A, HTRI, HTRIdb, RegNetwork, TRED; PMID 14993281
- IL5 (interleukin 5): CollecTRI, CytReg, DoRothEA, ExTRI, NTNU.Curated, RegNetwork, TRED, TRRUST; PMID 10359895, 10491186, 11509003, 8120390
- TRA (T cell receptor alpha locus): DoRothEA, RegNetwork, TRED, TRRUST; PMID 11385613
- PTGIR (prostaglandin I2 receptor): CollecTRI, DoRothEA, DoRothEA-A, ExTRI, HTRI, HTRIdb, NTNU.Curated, TRRUST; PMID 19118563
- CCND1 (cyclin D1): CollecTRI, DoRothEA, ExTRI, NTNU.Curated, RegNetwork, TRED, TRRUST; PMID 12391146, 14645506, 15282324, 15885880
